# Gluconeogenesis, oxaloacetate => fructose-6P
KEGG module M00003
Class: Pathway modules > Carbohydrate metabolism > Central carbohydrate metabolism

[Reaction steps]
(1) Oxaloacetate => Phosphoenolpyruvate. GTP + Oxaloacetate <=> GDP + Phosphoenolpyruvate + CO2 (R00431, EC 4.1.1.32); catalysed by phosphoenolpyruvate carboxykinase (GTP) (pckA, PCK, K01596). Genes: human PCK1, PCK2. Alternatively: ITP + Oxaloacetate <=> IDP + Phosphoenolpyruvate + CO2 (R00726, EC 4.1.1.32); catalysed by phosphoenolpyruvate carboxykinase (GTP) (pckA, PCK, K01596). Genes: human PCK1, PCK2. Alternatively: ATP + Oxaloacetate <=> ADP + Phosphoenolpyruvate + CO2 (R00341, EC 4.1.1.49); catalysed by phosphoenolpyruvate carboxykinase (ATP) (pckA, K01610). Genes: budding yeast PCK1; Arabidopsis PCK1, PCK2; E. coli pck.
(2) Phosphoenolpyruvate => 2-Phospho-D-glycerate. 2-Phospho-D-glycerate <=> Phosphoenolpyruvate + H2O (R00658, EC 4.2.1.11); catalysed by enolase 1/2/3 (ENO1_2_3, eno, K01689), enolase 4 (ENO4, K27394). Genes: human ENO1, ENO2, ENO3, ENO4; budding yeast ENO1, ENO2, ERR3, ERR1, ERR2; Arabidopsis ENO1, ENOC, LOS2; E. coli eno.
(3) 2-Phospho-D-glycerate => 3-Phospho-D-glycerate. 2-Phospho-D-glycerate <=> 3-Phospho-D-glycerate (R01518, EC 5.4.2.11, 5.4.2.12); catalysed by 2,3-bisphosphoglycerate-dependent phosphoglycerate mutase (PGAM, gpmA, K01834), 2,3-bisphosphoglycerate-independent phosphoglycerate mutase (gpmI, K15633), 2,3-bisphosphoglycerate-dependent phosphoglycerate mutase (gpmB, K15634), 2,3-bisphosphoglycerate-independent phosphoglycerate mutase (apgM, K15635). Genes: human PGAM4, PGAM1, PGAM2; budding yeast GPM2, GPM1, GPM3; Arabidopsis AT1G22170, PGM, iPGAM1, iPGAM2, AT3G50520; E. coli gpmA, gpmM, ytjC.
(4) 3-Phospho-D-glycerate => 3-Phospho-D-glyceroyl phosphate. ATP + 3-Phospho-D-glycerate <=> ADP + 3-Phospho-D-glyceroyl phosphate (R01512, EC 2.7.2.3); catalysed by phosphoglycerate kinase (PGK, pgk, K00927). Genes: human PGK1, PGK2; budding yeast PGK1; Arabidopsis AT1G56190, PGK, PGK1; E. coli pgk.
(5) 3-Phospho-D-glyceroyl phosphate => D-Glyceraldehyde 3-phosphate. D-Glyceraldehyde 3-phosphate + Orthophosphate + NAD+ <=> 3-Phospho-D-glyceroyl phosphate + NADH + H+ (R01061, EC 1.2.1.12, 1.2.1.59); catalysed by glyceraldehyde 3-phosphate dehydrogenase (phosphorylating) (GAPDH, gapA, K00134), glyceraldehyde-3-phosphate dehydrogenase (NAD(P)+) (phosphorylating) (gap2, gapB, K00150). Genes: human GAPDH; budding yeast TDH3, TDH1, TDH2; Arabidopsis GAPC2, GAPCP-2, GAPCP-1, GAPC1; E. coli gapA. Alternatively: D-Glyceraldehyde 3-phosphate + Orthophosphate + NADP+ <=> 3-Phospho-D-glyceroyl phosphate + NADPH + H+ (R01063, EC 1.2.1.13, 1.2.1.59); catalysed by glyceraldehyde-3-phosphate dehydrogenase (NAD(P)+) (phosphorylating) (gap2, gapB, K00150).
(6) D-Glyceraldehyde 3-phosphate => Glycerone phosphate. D-Glyceraldehyde 3-phosphate <=> Glycerone phosphate (R01015, EC 5.3.1.1); catalysed by triosephosphate isomerase (TIM) (TPI, tpiA, K01803). Genes: human TPI1; budding yeast TPI1; Arabidopsis TIM, TPI; E. coli tpiA.
(7) Glycerone phosphate + D-Glyceraldehyde 3-phosphate => D-Fructose 1,6-bisphosphate. D-Fructose 1,6-bisphosphate <=> Glycerone phosphate + D-Glyceraldehyde 3-phosphate (R01068, EC 4.1.2.13); catalysed by fructose 1,6-bisphosphate aldolase/phosphatase (fbp, K01622), fructose-bisphosphate aldolase, class I (ALDO, K01623), fructose-bisphosphate aldolase, class II (FBA, fbaA, K01624), fructose-bisphosphate aldolase, class I (fbaB, K11645). Genes: human ALDOA, ALDOB, ALDOC; budding yeast FBA1; Arabidopsis PDE345, FBA1, FBA6, FBA8, FBA7, FBA5, FBA2, FBA4; E. coli fbaA, fbaB.
(8) D-Fructose 1,6-bisphosphate => D-Fructose 6-phosphate. D-Fructose 1,6-bisphosphate + H2O <=> D-Fructose 6-phosphate + Orthophosphate (R00762, EC 3.1.3.11); catalysed by fructose-1,6-bisphosphatase I / sedoheptulose-1,7-bisphosphatase (fbp-SEBP, K01086), fructose 1,6-bisphosphate aldolase/phosphatase (fbp, K01622), fructose-1,6-bisphosphatase II (glpX, K02446), fructose-1,6-bisphosphatase I (FBP, fbp, K03841), fructose-1,6-bisphosphatase III (fbp3, K04041), fructose-1,6-bisphosphatase II / sedoheptulose-1,7-bisphosphatase (glpX-SEBP, K11532), fructose-bisphosphatase (gpm2, K28849). Genes: human FBP1, FBP2; budding yeast FBP1; Arabidopsis FBP, HCEF1, AT5G64380; E. coli yggF, glpX, fbp.

[Required orthologs, block by block]
(1) phosphoenolpyruvate carboxykinase (GTP) (pckA, PCK, K01596) or phosphoenolpyruvate carboxykinase (ATP) (pckA, K01610)
(2) enolase 1/2/3 (ENO1_2_3, eno, K01689) or enolase 4 (ENO4, K27394)
(3) 2,3-bisphosphoglycerate-dependent phosphoglycerate mutase (PGAM, gpmA, K01834) or 2,3-bisphosphoglycerate-independent phosphoglycerate mutase (gpmI, K15633) or 2,3-bisphosphoglycerate-dependent phosphoglycerate mutase (gpmB, K15634) or 2,3-bisphosphoglycerate-independent phosphoglycerate mutase (apgM, K15635)
(4) phosphoglycerate kinase (PGK, pgk, K00927)
(5) glyceraldehyde 3-phosphate dehydrogenase (phosphorylating) (GAPDH, gapA, K00134) or glyceraldehyde-3-phosphate dehydrogenase (NAD(P)+) (phosphorylating) (gap2, gapB, K00150)
(6) triosephosphate isomerase (TIM) (TPI, tpiA, K01803)
(7) [[fructose-bisphosphate aldolase, class I (ALDO, K01623) or fructose-bisphosphate aldolase, class II (FBA, fbaA, K01624) or fructose-bisphosphate aldolase, class I (fbaB, K11645)], then [fructose-1,6-bisphosphatase I (FBP, fbp, K03841) or fructose-1,6-bisphosphatase II (glpX, K02446) or fructose-1,6-bisphosphatase II / sedoheptulose-1,7-bisphosphatase (glpX-SEBP, K11532) or fructose-1,6-bisphosphatase I / sedoheptulose-1,7-bisphosphatase (fbp-SEBP, K01086) or fructose-1,6-bisphosphatase III (fbp3, K04041) or fructose-bisphosphatase (gpm2, K28849)]] or fructose 1,6-bisphosphate aldolase/phosphatase (fbp, K01622)

[Logical definition]
(K01596,K01610) (K01689,K27394) (K01834,K15633,K15634,K15635) K00927 (K00134,K00150) K01803 (((K01623,K01624,K11645) (K03841,K02446,K11532,K01086,K04041,K28849)),K01622)

[Organisms with the complete set]
7267 genomes: Bacteria 5932, Animals 777, Fungi 188, Plants 174, Archaea 174, Protists 22
Including Homo sapiens (human), Mus musculus (house mouse), Drosophila melanogaster (fruit fly), Caenorhabditis elegans (nematode), Saccharomyces cerevisiae (budding yeast), Arabidopsis thaliana (thale cress), Escherichia coli K-12 MG1655, Bacillus subtilis subsp. subtilis 168

[Pathways]
Glycolysis / Gluconeogenesis (map00010)
Citrate cycle (TCA cycle) (map00020)
Metabolic pathways (map01100)
